# Phosphoglycerate kinase (gene PGK, UniProt Q4L4K4, HMDBP13265)

Organism: Staphylococcus haemolyticus JCSC1435
EC: 2.7.2.3
Domains: PGK (PF00162)

## Pathways
Biosynthesis of amino acids (map01230); Biosynthesis of secondary metabolites (map01110); Carbon metabolism (map01200); glycolysis; Glycolysis / Gluconeogenesis (map00010); Microbial metabolism in diverse environments (map01120)

## Gene Ontology
Biological process: glycolysis
Cellular component: cytoplasm
Molecular function: ATP binding; phosphoglycerate kinase activity

## References
PMID 16237012